EC 2.7.11.1: non-specific serine/threonine protein kinase (BRENDA) (part 3 of 28)
Natural substrates and products in Homo sapiens: ribosomal S6-kinase RSK4 is commonly deleted in patients with complex X-linked mental retardation, RSK4 plays a role in normal neuronal development. RSK4 is completely deleted in eight patients with the contiguous gene syndrome including MRX, partially deleted in a patient with DFN3 and present in patients with an Xq21 deletion and normal intellectual abilities [Yntema 1999]; in response to DNA damage, Chk1 phosphorylates and inhibits Cdc25C, thus preventing activation of the Cdc2-cyclin B complex and mitotic entry [Sanchez 1997]; Chk1 acts as an integrator for Atm and Atr signals and may be involved in monitoring the processing of meiotic recombination CHK1 gene is a candidate tumor suppressor gene [Flaggs 1997]; likely role for DCAMKL1 transmembrane protein in developing and adult brain, possibly in a pathway of cortical development [Sossey-Alaoui 1999]; kinase functions downstream of ATM protein in the cellular response to DNA damage [Brown 1999]; heterozygous germ line mutations in hCHK2 occur in Li-Fraumeni syndrome, a highly penetrant familial cancer phenotype usually associated with inherited mutations in the TP53 gene. hCHK2 is a tumor suppressor gene conferring predisposition to sarcoma, breast cancer, and brain tumors [Bell 1999]; in response to DNA damage and DNA replicational stress, Chk1 and Chk2 may phosphorylate Cdc25C to prevent entry into mitosis [Matsuoka 1998]; mutations of STK11 cause Peutz-Jeghers syndrome [Westerman 1999]; Peutz-Jeghers syndrome is an autosomal-dominant disorder characterized by melanocytic macules of the lips, multiple gastrointestinal hamartomatous polyps and an increased risk for various neoplasms, including gastrointestinal cancer, germline mutations in STK11, probably in conjunction with acquired genetic defects of the second allele in somatic cells, cause the manifestations of PJ syndrome [Nakagawa 1998]; Peutz-Jeghers syndrome is the first cancer-susceptibility syndrome to be identified that is due to inactivating mutations in a protein kinase, STK11 [Hemminki 1998]; ATP + protein -> ADP + phosphoprotein (PAK3 may be critical for human cognitive function) [Allen 1998]; ATP + protein -> ADP + phosphoprotein (the enzyme is an effector for Cdc42Hs and is implicated in the reorganization of the actin cytoskeleton and in the formation of filopodia) [Abo 1998]; ATP + protein -> ADP + phosphoprotein (hPAK1 is a GTPase effector controlling a downstream MAP kinase pathway. PAK kinase plays a key part in linking extracellular signals from membrane components, such as receptor-associated G proteins and Rho-related GTPases, to nuclear responses, such as transcriptional activation) [Brown 1996]
Natural substrates and products in Homo sapiens: ATP + protein -> ADP + phosphoprotein (the enzyme regulates the structure of the actin cytoskeleton in mammalian cells, and may serve as an effector for effector for Cdc42 and Rac1 in proll motility) [Sells 1997]; NH2-terminal region of hPRP4 may play regulatory roles under an unidentified signal transduction pathway through Clk1 [Kojima 2001b]; enzyme is involved in pre-mRNA splicing [Gross 1997]; ATP + SR protein -> ADP + ? (enzyme plays a role as a co-repressor for homeodomain transcription factors) [Wang 2001a]; calmodulin-binding region of titin can play a regulatory role for the enzyme [Gautel 1995]; enzyme may function at an early step in phosphorylation events that are specific responses to some forms of chemical stress or extreme heat shock [Taylor 1996]; Nek2 protein is almost undetectable during G1 but accumulates progressively throughout S, reaching maximal levels in late G2, may function at the onset of mitosis [Schultz 1994]; ATP + a protein -> ADP + a phosphoprotein (the enzyme is required for function of the spindle assembly checkpoint) [Pangilinan 1997]; ATP + a protein -> ADP + a phosphoprotein (Bub1 is required for binding Bub3) [Taylor 1998]; ATP + a protein -> ADP + a phosphoprotein (hBub1 is an important component of the spindle checkpoint pathway. hBub1 expression is restricted to proliferating cells and appears to be involved in regulating cell cycle progression) [Ouyang 1998]; ATP + a protein -> ADP + a phosphoprotein (in some cancers displaying chromosomal instability the loss of this checkpoint is associated with the mutational inactivation of a human homologue of the yeast BUB1 gene) [Cahill 1998]; ATP + a protein -> ADP + a phosphoprotein (cell cycle-dependent expression, Bub1b has a putative destruction box that can target proteins for degradation by proteosomes during mitosis) [Davenport 1999]; ATP + a protein -> ADP + a phosphoprotein (hBUBR1 may regulate multiple functions that include the kinetochore and the spindle midzone) [Chan 1998]; ATP + a protein -> ADP + a phosphoprotein (HsCdc7 may phosphorylate critical substrates that regulate the G1/S phase transition and/or DNA replication) [Jiang 1997]; ATP + a protein -> ADP + a phosphoprotein (huCdc7 may regulate processes of DNA replication by modulating MCM functions) [Sato 1997]; the enzyme participates in Alzheimer's disease [Aoki 2004]; ATP + CREB -> ADP + phosphorylated CREB (phosphorylation by TSSK5 at Ser133 stimulates the cAMP responsive element/cAMP responsive element binding protein CRE/CREB responsive pathway in recombinant HEK293 cells) [Chen 2005]
Natural substrates and products in Homo sapiens: ATP + axin -> ADP + phosphorylated axin (glycogen synthase kinase 3) [Biondi 2003]; ATP + beta-catenin -> ADP + phosphorylated beta-catenin (glycogen synthase kinase 3) [Biondi 2003]; ATP + glycogen synthase -> ADP + phosphorylated glycogen synthase (glycogen synthase kinase 3 is involved in the insulin signaling pathway regulating glycogen synthesis via glycogen synthase antagonizing insulin) [Biondi 2003]; ATP + glycogen synthase kinase 3 -> ADP + phosphorylated glycogen synthase kinase 3 (PKB protein kinase) [Biondi 2003]; ATP + PKB protein kinase -> ADP + phosphorylated PKB protein kinase (PDK1 kinase, phosphorylates Thr308 and Ser473, which is required for activation of PKB) [Biondi 2003]; ATP + Daxx -> ADP + phosphorylated Daxx (Daxx is a protein acting in TGF-beta-induced JNK activation and in apoptosis) [Hofmann 2003]; HIPK2 regulates transforming growth factor-beta-induced c-Jun NH(2)-terminal kinase activation and apoptosis in hepatoma cells, HIPK2 triggers promyelotic leukemia nuclear body disruption and release of Daxx [Hofmann 2003]; ATP + hypoxia-inducible factor-1 -> ADP + phosphorylated hypoxia-inducible factor-1 (i.e. HIF-1, casein kinase 2 inhibits the activation of HIF-1 activity by phosphorylation and thereby stabilization of the protein, CK2 is involved in and influenced by hypoxia, overview) [Mottet 2005]; regulation mechanism and biological function of PKN, PKNalpha is involved in insulin-induced actin cytoskeleton reorganization and cell adhesion, overview, PKNalpha is involved in vesicle transport in the endoplasmic reticulum, PKNalpha is cleaved by caspase-3 or related proteases in apoptotic Jurkat and U-937 cells contributing to signal transduction, PKN interacts with papillomaviral oncoproteins being involved in tumorigenesis, overview [Mukai 2003]; ATP + [tau-protein] -> ADP + O-phospho-[tau-protein] [Cho 2003, Hernandez 2004, Zhang 2006, Lambourne 2005]; phosphorylated tau is important in cytoskeleton assembly [Cho 2003]; mechanism of Ca2+-mediated regulation of NDR protein kinase through autophosphorylation and phosphorylation by an upstream kinase [Tamaskovic 2003]; ATP + SC35 -> ADP + phosphorylated SC35 (substrate prephosphorylated SC35, SC35 is a member of the SR family of serine/arginine-rich splicing factors) [Hernandez 2004]; GSK-3 affects the tau-mRNA splicing of exon 10 via phosphorylation of the splicing factors of the serine/arginine-rich splicing factor SR family, e.g. SC35, leading to priming and dislocation of the splicing factor, aberrant tau splicing contributes to tauopathies including Alzheimer's disease, overview [Hernandez 2004]
Natural substrates and products in Homo sapiens: ATP + [tau-protein] -> ADP + O-phospho-[tau-protein] (phosphorylation of tau, especially at the primed epitope T231 negatively regulates tau-microtubule interactions, different effects of phosphorylation on primed T231 and unprimed S396/S404 epitopes of tau, overview) [Cho 2004]; ATP + [tau-protein] -> ADP + O-phospho -[tau-protein] (tau is primarily found in neurons, regulation of tau phosphorylation by GSK3beta via interaction with FRAT-1 and FRAT-2, i.e. frequently rearranged in advanced T-cell lymphoma proteins) [Stoothoff 2005]; GSK3beta works coordinatedly with PKA, EC 2.7.11.11, on tau phosphorylation [Zhang 2006]; PKD2 regulation involving ligand-binding domains of the enzyme, isozyme PKD2 might play a role in the nucleus after activation by G protein-coupled receptors, overview, intracellular trafficking of PKD2, overview [Auer 2005]; naturally occurring V717I mutation of the amyloid precursor protein APP in a CT100 fragment of organisms with Alzheimer's disease leads to augmented age-dependent tau phosphorylation, followed by increased activation status of mitogen-activated protein kinase family members, e.g. ERK1/2, p38, and c-Jun NH2-terminal kinase, compared to the wild-type organism, naturally occurring V337M mutation of tau protein of patients suffering Alzheimer's disease leads to age-dependent memory deficits [Lambourne 2005]; serine/threonine protein kinase is SSTK essential for male fertility [Spiridonov 2005]; ATP + alpha-casein -> ADP + phosphorylated alpha-casein (casein kinase 1alpha) [Willets 2003]; ATP + phospholipase D -> ADP + phosphorylated phospholipase D (CKII is involved in 4beta-phorbol 12-myristate 13-acetate-induced phospholipase D activation, of PLD1 or PLD2 activity as well as basal PLD activity) [Ahn 2006]; CK2 is involved in phosphorylation of a large portion of the proteome, overview, increased enzyme activity in associated with a number of pathological processes, including cancer, infectious diseases, neurodegeneration, and cardiovascular pathologies playing a global anti-apoptotic role, overview [Pagano 2006]; the enzyme is involved in the inflammation cascade in intestine and colon epithelium [Yan 2007]; ATP + geminin -> ADP + phosphorylated geminin (a cell cycle regulatory protein) [Duncan 2008]; ATP + M3-muscarnic receptor -> ADP + phosphorylated M3-muscarnic receptor [Duncan 2008]; ATP + procaspase-2 -> ADP + phosphorylated procaspase-2 (phosphorylation of procaspase-2 by CK2 prevents the activation of caspase activity by inhibiting the dimerization of procaspase-2, CK2 activity is involved in the direct regulation of the caspase-8 pathway, where it can control caspase-8 activity through the phosphorylation of ARC or by preventing the ability of caspase-8 to cleave its target Bid) [Duncan 2008]
Natural substrates and products in Homo sapiens: CK2 plays a role in the protection of cells from apoptosis via the regulation of tumor suppressor and oncogene activity and stability, e.g. in the NF-kappaB or the Wnt signaling pathways, molecular mechanisms, detailed overview, CK2 activity is linked to Her-2/neu oncogene, which is overexpressed in 30% of breast cancers, regulation of apoptotic machinery by CK2 and its anti-apoptotic effect, overview, role of CK2 in chromosomal DNA strand break repair and the maintenance of genomic integrity, mutational study, overview [Duncan 2008]; the enzyme inhibits NF-kappaB activity via interaction with the leucine-rich repeat domain of the Salmonella enterica serovar typhimurium-derived effector SspH1 in infected intestine-407 cells, overview [Haraga 2006]; high CK2 activity occurs in solid tumors due to growth-related functions and to suppression of cellular apoptosis, nuclear localization of domain CK2alpha is associated with high-grade tumors and a poor prognostic factor, overview [Laramas 2007]; ATP + adenomatous polyposis coli protein -> ADP + phosphorylated adenomatous polyposis coli protein (i.e. APC, APC is phosphorylated in vitro by CKIdelta and CKIepsilon) [Price 2006]; ATP + beta-catenin -> ADP + phosphorylated beta-catenin (phosphorylation at Ser45, priming GSK3beta phosphorylation) [Price 2006]; ATP + Gli protein -> ADP + phosphorylated Gli protein (the Gli proteins are important in regulation of Hedgehog signaling, overview) [Price 2006]; ATP + protein LRP6 -> ADP + phosphorylated protein LRP6 (CKIgamma) [Price 2006]; ATP + protein TCF3 -> ADP + phosphorylated protein TCF3 (CKIepsilon) [Price 2006]; multiple CKI family members play a role in both positively and negatively regulating Wnt and Hedgehog signaling, and the regulation of the stability of cytoplasmic beta-catenin, detailed overview, the partial degradation of Ci is promoted by phosphorylation and by a cytoplasmic complex, which includes Costal-2, a microtubule-binding protein, and Fused, a serine-threonine protein kinase [Price 2006]; CK2 is a highly conserved serine/threonine kinase involved in several intracellular pathways, which control, among others, cell cycle, proliferation, apoptosis and transformation, overview, protein kinase AKT interacts with CK2 subunits in vivo as well as in vitro enhancing AKT activity, overview [Guerra 2006]; ATP + tau protein -> ADP + phosphorylated tau protein (tau in Alzheimer disease brain is highly phosphorylated and aggregates into paired helical filaments comprising characteristic neurofibrillary tangles, overview) [Hanger 2007]
Natural substrates and products in Homo sapiens: ATP + BAF155 -> ADP + phosphorylated BAF155 [Foster 2006]; members of the hSWI/SNF chromatin remodeling complex associate with and are phosphorylated by protein kinase B/Akt, overview [Foster 2006]; CK2 phosphorylates about 300 different cellular proteins, ranging from transcription factors to proteins involved in chromatin structure and cell division, CK2 induces neoplastic growth when overexpressed [Bolanos-Garcia 2006]; ATP + SIV/17E-Fr Nef protein -> ADP + phosphorylated SIV/17E-Fr Nef protein (phosphorylation at Ser12, the protein kinase CK2 associates with the Nef proteins from the Human immunodeficiency virus and the macrophage-tropic neurovirulent Simian immunodeficiency virus clone, SIV/17E-Fr, the Nef protein play important roles in viral disease progression) [Caples 2006]; enzyme binds both soluble inositol polyphosphates and inositol phospholipids [Mills 2008]; ATP + protein -> ADP + phosphoprotein [Brown 2010, Bialik 2010, Aliagas-Martin 2009]; ATP + Cdk2 interacting protein -> ADP + phosphorylated Cdk2 interacting protein [Swords 2010]; ATP + cell division cycle 7 -> ADP + phosphorylated cell division cycle 7 [Swords 2010]; ATP + claspin -> ADP + phosphorylated claspin [Swords 2010]; ATP + peptide LRRKtide -> ADP + phosphorylated peptide LRRKtide (high activity towards the peptidic substrate LRRKtide) [Anand 2009]; ATP + SSH1L protein -> ADP + SSH1L phosphoprotein (PKD1 phosphorylates the SSH enzyme SSH1L at serine 978) [Eiseler 2009]; ATP + 4E-BP1 protein -> ADP + phosphorylated 4E-BP1 protein [Asano 2011]; ATP + AMP-activated protein kinase alpha1 -> ADP + phospho-AMP-activated protein kinase (phosphorylation of Ser485 at subunit alpha1 and of Ser491 at subunit alpha2) [Matheny 2016]; ATP + a protein -> ADP + a phosphoprotein [Hu 2015, An 2013a, Aramini 2015, Chai 2015a]; ATP + IKKalpha protein -> ADP + phosphorylated IKKalpha protein [Kim 2016]; ATP + Cdc25A -> ADP + phosphorylated Cdc25A (phosphorylation site Ser76) [Fukasawa 2015a]; ATP + Src protein -> ADP + phosphorylated Src protein [Watson 2016]; the enzyme is also active as lipid kinase generating phosphatidylinositol 1-phosphatidyl-1D-myo-inositol 3,4,5-trisphosphate from 1-phosphatidyl-1D-myo-inositol 4,5-bisphosphate [Watson 2016]; ATP + rapamycin -> ADP + phospho-rapamycin [Sommer 2013]; the PIKK family members phosphorylate proteins that regulate processes such as DNA repair, cell cycle progression, cellular senescence, and apoptosis [Sommer 2013]
Natural substrates and products in Homo sapiens: ATP + non-structural protein 2 -> ADP + phosphorylated non-structural protein 2 [Mohl 2016a]; ATP + TRPM4 protein -> ADP + phosphorylated TRPM4 protein (phosphorylation at serine 839) [Cerda 2015a]; ATP + granulocyte macrophage colony stimulating factor receptor -> ADP + phospho-granulocyte macrophage colony stimulating factor receptor [Thomas 2013]; ATP + interleukin 3 -> ADP + phospho-interleukin-3 [Thomas 2013]; phosphoinositide 3-kinase (PI3K) is a dual specificity kinase that is able to phosphorylate both lipid and protein substrates. In addition to their lipid kinase activity, all members of the class 1 PI3K family also possess intrinsic protein kinase activity [Thomas 2013]; ATP + ataxin-3 protein -> ADP + phosphorylated ataxin-3 protein (phosphorylation at serines 340 and 352) [Herhaus 2015a]; ATP + OTUB1 protein -> ADP + phosphorylated OTUB1 protein (phosphorylation at serine 16) [Herhaus 2015a]; ATP + OTUD5 protein -> ADP + phosphorylated OTUD5 protein (phosphorylation at serine 177) [Herhaus 2015a]; ATP + CDC25A -> ADP + phospho-CDC25A (STK38 phosphorylates CDC25A at Ser76) [Fukasawa 2015b]; ATP + AKAP450 -> ADP + phospho-AKAP450 [Greer 2014b]; ATP + TRPM4 -> ADP + phospho-TRPM4 (i.e. transient receptor potential melastatin-like 4, phosphorylation at Ser839) [Cerda 2015b]; ATP + OTUB1 -> ADP + phospho-OTUB1 (OTUB1 is a tumor domain protease, phosphorylation at Ser16, in GSDSEGVN) [Herhaus 2015b]; OTUB1 is a bona fide substrate for CK2 [Herhaus 2015b]; ATP + L-seryl-[Eukaryotic initiation factor 2] -> ADP + H+ + O-phospho-L-seryl-[Eukaryotic initiation factor 2] [Rozpedek 2019]

References:
[Yntema 1999] Yntema, H.G.; van den Helm, B.; Kissing, J.; et al. A novel ribosomal S6-kinase (RSK4; RPS6KA6) is commonly deleted in patients with complex X-linked mental retardation (1999), Genomics, 62, 332-343.
[Sanchez 1997] Sanchez, Y.; Wong, C.; Thoma, R.S.; Richman, R.; Wu, Z.; Piwnica-Worms, H.; Elledge, S.J. Conservation of the Chk1 checkpoint pathway in mammals: linkage of DNA damage to Cdk regulation through Cdc25 (1997), Science, 277, 1497-1501.
[Flaggs 1997] Flaggs, G.; Plug, A.W.; Dunks, K.M.; Mundt, K.E.; Ford, J.C.; Quiggle, M.R.; Taylor, E.M.; Westphal, C.H.; Ashley, T.; Hoekstra, M.F.; Carr, A.M. Atm-dependent interactions of a mammalian chk1 homolog with meiotic chromosomes (1997), Curr. Biol., 7, 977-986.
[Sossey-Alaoui 1999] Sossey-Alaoui, K.; Srivastava, A.K. DCAMKL1, a brain-specific transmembrane protein on 13q12.3 that is similar to doublecortin (DCX) (1999), Genomics, 56, 121-126.
[Brown 1999] Brown, A.L.; Lee, C.H.; Schwarz, J.K.; Mitiku, N.; Piwnica-Worms, H.; Chung, J.H. A human Cds1-related kinase that functions downstream of ATM protein in the cellular response to DNA damage (1999), Proc. Natl. Acad. Sci. USA, 96, 3745-3750.
[Bell 1999] Bell, D.W.; Varley, J.M.; Szydlo, T.E.; Kang, D.H.; Wahrer, D.C.; Shannon, K.E.; Lubratovich, M.; Verselis, S.J.; Isselbacher, K.J.; Fraumeni, J.F.; Birch, J.M.; Li, F.P.; Garber, J.E.; Haber, D.A. Heterozygous germ line hCHK2 mutations in Li-Fraumeni syndrome (1999), Science, 286, 2528-2531.
[Matsuoka 1998] Matsuoka, S.; Huang, M.; Elledge, S.J. Linkage of ATM to cell cycle regulation by the Chk2 protein kinase (1998), Science, 282, 1893-1897.
[Westerman 1999] Westerman, A.M.; Entius, M.M.; Boor, P.P.; Koole, R.; de Baar, E.; Offerhaus, G.J.; Lubinski, J.; Lindhout, D.; Halley, D.J.; de Rooij, F.W.; Wilson, J.H. Novel mutations in the LKB1/STK11 gene in Dutch Peutz-Jeghers families (1999), Hum. Mutat., 13, 476-481.
[Nakagawa 1998] Nakagawa, H.; Koyama, K.; Miyoshi, Y.; Ando, H.; Baba, S.; Watatani, M.; Yasutomi, M.; Matsuura, N.; Monden, M.; Nakamura, Y. Nine novel germline mutations of STK11 in ten families with Peutz-Jeghers syndrome (1998), Hum. Genet., 103, 168-172.
[Hemminki 1998] Hemminki, A.; Markie, D.; Tomlinson, I.; et al. A serine/threonine kinase gene defective in Peutz-Jeghers syndrome (1998), Nature, 391, 184-187.
[Allen 1998] Allen, K.M.; Gleeson, J.G.; Bagrodia, S.; Partington, M.W.; MacMillan, J.C.; Cerione, R.A.; Mulley, J.C.; Walsh, C.A. PAK3 mutation in nonsyndromic X-linked mental retardation (1998), Nat. Genet., 20, 25-30.
[Abo 1998] Abo, A.; Qu, J.; Cammarano, M.S.; Dan, C.; Fritsch, A.; Baud, V.; Belisle, B.; Minden, A. PAK4, a novel effector for Cdc42Hs, is implicated in the reorganization of the actin cytoskeleton and in the formation of filopodia (1998), EMBO J., 17, 6527-6540.
[Brown 1996] Brown, J.L.; Stowers, L.; Baer, M.; Trejo, J.; Coughlin, S.; Chant, J. Human Ste20 homologue hPAK1 links GTPases to the JNK MAP kinase pathway (1996), Curr. Biol., 6, 598-605.
[Sells 1997] Sells, M.A.; Knaus, U.G.; Bagrodia, S.; Ambrose, D.M.; Bokoch, G.M.; Chernoff, J. Human p21-activated kinase (Pak1) regulates actin organization in mammalian cells (1997), Curr. Biol., 7, 202-210.
[Kojima 2001b] Kojima, T.; Zama, T.; Wada, K.; Onogi, H.; Hagiwara, M. Cloning of human PRP4 reveals interaction with Clk1 (2001), J. Biol. Chem., 276, 32247-32256.
[Gross 1997] Gross, T.; Lutzelberger, M.; Weigmann, H.; Klingenhoff, A.; Shenoy, S.; Kaufer, N.F. Functional analysis of the fission yeast Prp4 protein kinase involved in pre-mRNA splicing and isolation of a putative mammalian homologue (1997), Nucleic Acids Res., 25, 1028-1035.
[Wang 2001a] Wang, Y.; Hofmann, T.G.; Runkel, L.; Haaf, T.; Schaller, H.; Debatin, K.; Hug, H. Isolation and characterization of cDNAs for the protein kinase HIPK2 (2001), Biochim. Biophys. Acta, 1518, 168-172.
[Gautel 1995] Gautel, M.; Castiglione Morelli, M.A.; Pfuhl, M.; Motta, A.; Pastore, A. A calmodulin-binding sequence in the C-terminus of human cardiac titin kinase (1995), Eur. J. Biochem., 230, 752-759.
[Taylor 1996] Taylor, L.K.; Wang, H.C.; Erikson, R.L. Newly identified stress-responsive protein kinases, Krs-1 and Krs-2 (1996), Proc. Natl. Acad. Sci. USA, 93, 10099-10104.
[Schultz 1994] Schultz, S.J.; Fry, A.M.; Sutterlin, C.; Ried, T.; Nigg, E.A. Cell cycle-dependent expression of Nek2, a novel human protein kinase related to the NIMA mitotic regulator of Aspergillus nidulans (1994), Cell Growth Differ., 5, 625-635.
[Pangilinan 1997] Pangilinan, F.; Li, Q.; Weaver, T.; Lewis, B.C.; Dang, C.V.; Spencer, F. Mammalian BUB1 protein kinases: map positions and in vivo expression (1997), Genomics, 46, 379-388.
[Taylor 1998] Taylor, S.S.; Ha, E.; McKeon, F. The human homologue of Bub3 is required for kinetochore localization of Bub1 and a Mad3/Bub1-related protein kinase (1998), J. Cell. Biol., 142, 1-11.
[Ouyang 1998] Ouyang, B.; Lan, Z.; Meadows, J.; Pan, H.; Fukasawa, K.; Li, W.; Dai, W. Human Bub1: a putative spindle checkpoint kinase closely linked to cell proliferation (1998), Cell Growth Differ., 9, 877-885.
[Cahill 1998] Cahill, D.P.; Lengauer, C.; Yu, J.; Riggins, G.J.; Willson, J.K.; Markowitz, S.D.; Kinzler, K.W.; Vogelstein, B. Mutations of mitotic checkpoint genes in human cancers (1998), Nature, 392, 300-303.
[Davenport 1999] Davenport, J.W.; Fernandes, E.R.; Harris, L.D.; Neale, G.A.; Goorha, R. The mouse mitotic checkpoint gene bub1b, a novel bub1 family member, is expressed in a cell cycle-dependent manner (1999), Genomics, 55, 113-117.
[Chan 1998] Chan, G.K.; Schaar, B.T.; Yen, T.J. Characterization of the kinetochore binding domain of CENP-E reveals interactions with the kinetochore proteins CENP-F and hBUBR1 (1998), J. Cell. Biol., 143, 49-63.
[Jiang 1997] Jiang, W.; Hunter, T. Identification and characterization of a human protein kinase related to budding yeast Cdc7p (1997), Proc. Natl. Acad. Sci. USA, 94, 14320-14325.
[Sato 1997] Sato, N.; Arai, K.; Masai, H. Human and Xenopus cDNAs encoding budding yeast Cdc7-related kinases: in vitro phosphorylation of MCM subunits by a putative human homologue of Cdc7 (1997), EMBO J., 16, 4340-4351.
[Aoki 2004] Aoki, M.; Yokota, T.; Sugiura, I.; Sasaki, C.; Hasegawa, T.; Okumura, C.; Ishiguro, K.; Kohno, T.; Sugio, S.; Matsuzaki, T. Structural insight into nucleotide recognition in tau-protein kinase I/glycogen synthase kinase 3 beta (2004), Acta Crystallogr. Sect. D, 60, 439-446.
[Chen 2005] Chen, X.; Lin, G.; Wei, Y.; Hexige, S.; Niu, Y.; Liu, L.; Yang, C.; Yu, L. TSSK5, a novel member of the testis-specific serine/threonine kinase family, phosphorylates CREB at Ser-133, and stimulates the CRE/CREB responsive pathway (2005), Biochem. Biophys. Res. Commun., 333, 742-749.
[Biondi 2003] Biondi, R.M.; Nebreda, A.R. Signalling specificity of Ser/Thr protein kinases through docking-site-mediated interactions (2003), Biochem. J., 372, 1-13.
[Hofmann 2003] Hofmann, T.G.; Stollberg, N.; Schmitz, M.L.; Will, H. HIPK2 regulates transforming growth factor-beta-induced c-Jun NH(2)-terminal kinase activation and apoptosis in human hepatoma cells (2003), Cancer Res., 63, 8271-8277.
[Mottet 2005] Mottet, D.; Ruys, S.P.; Demazy, C.; Raes, M.; Michiels, C. Role for casein kinase 2 in the regulation of HIF-1 activity (2005), Int. J. Cancer, 117, 764-774.
[Mukai 2003] Mukai, H. The structure and function of PKN, a protein kinase having a catalytic domain homologous to that of PKC (2003), J. Biochem., 133, 17-27.
[Cho 2003] Cho, J.H.; Johnson, G.V. Glycogen synthase kinase 3beta phosphorylates tau at both primed and unprimed sites. Differential impact on microtubule binding (2003), J. Biol. Chem., 278, 187-193.
[Tamaskovic 2003] Tamaskovic, R.; Bichsel, S.J.; Rogniaux, H.; Stegert, M.R.; Hemmings, B.A. Mechanism of Ca2+-mediated regulation of NDR protein kinase through autophosphorylation and phosphorylation by an upstream kinase (2003), J. Biol. Chem., 278, 6710-6718.
[Hernandez 2004] Hernandez, F.; Perez, M.; Lucas, J.J.; Mata, A.M.; Bhat, R.; Avila, J. Glycogen synthase kinase-3 plays a crucial role in tau exon 10 splicing and intranuclear distribution of SC35. Implications for Alzheimer's disease (2004), J. Biol. Chem., 279, 3801-3806.
[Cho 2004] Cho, J.H.; Johnson, G.V. Glycogen synthase kinase 3 beta induces caspase-cleaved tau aggregation in situ (2004), J. Biol. Chem., 279, 54716-54723.
[Stoothoff 2005] Stoothoff, W.H.; Cho, J.H.; McDonald, R.P.; Johnson, G.V. FRAT-2 preferentially increases glycogen synthase kinase 3 beta-mediated phosphorylation of primed sites, which results in enhanced tau phosphorylation (2005), J. Biol. Chem., 280, 270-276.
[Zhang 2006] Zhang, Y.; Li, H.L.; Wang, D.L.; Liu, S.J.; Wang, J.Z. A transitory activation of protein kinase-A induces a sustained tau hyperphosphorylation at multiple sites in N2a cells-imply a new mechanism in Alzheimer pathology (2006), J. Neural Transm., 2, 1-11.
[Auer 2005] Auer, A.; von Blume, J.; Sturany, S.; von Wichert, G.; Van Lint, J.; Vandenheede, J.; Adler, G.; Seufferlein, T. Role of the regulatory domain of protein kinase D2 in phorbol ester binding, catalytic activity, and nucleocytoplasmic shuttling (2005), Mol. Biol. Cell, 16, 4375-4385.
[Lambourne 2005] Lambourne, S.L.; Sellers, L.A.; Bush, T.G.; Choudhury, S.K.; Emson, P.C.; Suh, Y.H.; Wilkinson, L.S. Increased tau phosphorylation on mitogen-activated protein kinase consensus sites and cognitive decline in transgenic models for Alzheimer's disease and FTDP-17: evidence for distinct molecular processes underlying tau abnormalities (2005), Mol. Cell. Biol., 25, 278-293.
[Spiridonov 2005] Spiridonov, N.A.; Wong, L.; Zerfas, P.M.; Starost, M.F.; Pack, S.D.; Paweletz, C.P.; Johnson, G.R. Identification and characterization of SSTK, a serine/threonine protein kinase essential for male fertility (2005), Mol. Cell. Biol., 25, 4250-4261.
[Willets 2003] Willets, J.M.; Mistry, R.; Nahorski, S.R.; Challiss, R.A. Specificity of G protein-coupled receptor kinase 6-mediated phosphorylation and regulation of single-cell M3 muscarinic acetylcholine receptor signaling (2003), Mol. Pharmacol., 64, 1059-1068.
[Ahn 2006] Ahn, B.H.; Min, G.; Bae, Y.S.; Min do, S. Phospholipase D is activated and phosphorylated by casein kinase-II in human U87 astroglioma cells (2006), Exp. Mol. Med., 38, 55-62.
[Pagano 2006] Pagano, M.A.; Cesaro, L.; Meggio, F.; Pinna, L.A. Protein kinase CK2: a newcomer in the druggable kinome (2006), Biochem. Soc. Trans., 34, 1303-1306.
[Yan 2007] Yan, Y.; Nguyen, H.; Dalmasso, G.; Sitaraman, S.V.; Merlin, D. Cloning and characterization of a new intestinal inflammation-associated colonic epithelial Ste20-related protein kinase isoform (2007), Biochim. Biophys. Acta, 1769, 106-116.
[Duncan 2008] Duncan, J.S.; Litchfield, D.W. Too much of a good thing: The role of protein kinase CK2 in tumorigenesis and prospects for therapeutic inhibition of CK2 (2008), Biochim. Biophys. Acta, 1784, 33-47.
[Haraga 2006] Haraga, A.; Miller, S.I. A Salmonella type III secretion effector interacts with the mammalian serine/threonine protein kinase PKN1 (2006), Cell. Microbiol., 8, 837-846.
[Laramas 2007] Laramas, M.; Pasquier, D.; Filhol, O.; Ringeisen, F.; Descotes, J.L.; Cochet, C. Nuclear localization of protein kinase CK2 catalytic subunit (CK2alpha) is associated with poor prognostic factors in human prostate cancer (2007), Eur. J. Cancer, 43, 928-934.
[Price 2006] Price, M.A. CKI, there's more than one: casein kinase I family members in Wnt and Hedgehog signaling (2006), Genes Dev., 20, 399-410.
[Guerra 2006] Guerra, B. Protein kinase CK2 subunits are positive regulators of AKT kinase (2006), Int. J. Oncol., 28, 685-693.
[Hanger 2007] Hanger, D.P.; Byers, H.L.; Wray, S.; Leung, K.Y.; Saxton, M.J.; Seereeram, A.; Reynolds, C.H.; Ward, M.A.; Anderton, B.H. Novel phosphorylation sites in tau from Alzheimer brain support a role for casein kinase 1 in disease pathogenesis (2007), J. Biol. Chem., 282, 23645-23654.
[Foster 2006] Foster, K.S.; McCrary, W.J.; Ross, J.S.; Wright, C.F. Members of the hSWI/SNF chromatin remodeling complex associate with and are phosphorylated by protein kinase B/Akt (2006), Oncogene, 25, 4605-4612.
[Bolanos-Garcia 2006] Bolanos-Garcia, V.M.; Fernandez-Recio, J.; Allende, J.E.; Blundell, T.L. Identifying interaction motifs in CK2beta - a ubiquitous kinase regulatory subunit (2006), Trends Biochem. Sci., 31, 654-661.
[Caples 2006] Caples, M.J.; Clements, J.E.; Barber, S.A. Protein kinase CK2 phosphorylates the Nef protein from a neurovirulent simian immunodeficiency virus (2006), Virology, 348, 156-164.
[Mills 2008] Mills, S.J.; Vandeput, F.; Trusselle, M.N.; Safrany, S.T.; Erneux, C.; Potter, B.V. Benzene polyphosphates as tools for cell signalling: inhibition of inositol 1,4,5-trisphosphate 5-phosphatase and interaction with the pH domain of protein kinase Balpha (2008), ChemBioChem, 9, 1757-1766.
[Brown 2010] Brown, D.A.; Yule, D.I. Protein kinase A regulation of P2X(4) receptors: Requirement for a specific motif in the C-terminus (2010), Biochim. Biophys. Acta, 1803, 275-287.
[Bialik 2010] Bialik, S.; Kimchi, A. Lethal weapons: DAP-kinase, autophagy and cell death DAP-kinase regulates autophagy (2010), Curr. Opin. Cell Biol., 22, 199-205.
[Swords 2010] Swords, R.; Mahalingam, D.; ODwyer, M.; Santocanale, C.; Kelly, K.; Carew, J.; Giles, F. Cdc7 kinase - a new target for drug development (2010), Eur. J. Cancer, 46, 33-40.
[Anand 2009] Anand, V.S.; Reichling, L.J.; Lipinski, K.; Stochaj, W.; Duan, W.; Kelleher, K.; Pungaliya, P.; Brown, E.L.; Reinhart, P.H.; Somberg, R.; Hirst, W.D.; Riddle, S.M.; Braithwaite, S.P. Investigation of leucine-rich repeat kinase 2: enzymological properties and novel assays (2009), FEBS J., 276, 466-478.
[Aliagas-Martin 2009] Aliagas-Martin, I.; Burdick, D.; Corson, L.; Dotson, J.; Drummond, J.; Fields, C.; Huang, O.W.; Hunsaker, T.; Kleinheinz, T.; Krueger, E.; Liang, J.; Moffat, J.; Phillips, G.; Pulk, R.; Rawson, T.E.; Ultsch, M.; Walker, L.; Wiesmann, C.; Zhang, B.; Zhu, B.Y.; Cochran, A.G. A class of 2,4-bisanilinopyrimidine Aurora A inhibitors with unusually high selectivity against Aurora B (2009), J. Med. Chem., 52, 3300-3307.
[Eiseler 2009] Eiseler, T.; Doeppler, H.; Yan, I.K.; Kitatani, K.; Mizuno, K.; Storz, P. Protein kinase D1 regulates cofilin-mediated F-actin reorganization and cell motility via slingshot (2009), Nat. Cell Biol., 11, 545-556.
[Asano 2011] Asano, J.; Nakano, A.; Oda, A.; Amou, H.; Hiasa, M.; Takeuchi, K.; Miki, H.; Nakamura, S.; Harada, T.; Fujii, S.; Kagawa, K.; Endo, I.; Yata, K.; Sakai, A.; Ozaki, S.; Matsumoto, T.; Abe, M. The serine/threonine kinase Pim-2 is a novel anti-apoptotic mediator in myeloma cells (2011), Leukemia, 25, 1182-1188.
[Matheny 2016] Matheny, R.W.; Geddis, A.V.; Abdalla, M.N.; Leandry, L.A. Phosphatidylinositol 3-kinase p110alpha mediates phosphorylation of AMP-activated protein kinase in myoblasts (2016), Biochem. Biophys. Res. Commun., 469, 1117-1122.
[Hu 2015] Hu, L.; Chen, H.; Cai, J.; Zhang, Y.; Qi, C.; Gong, H.; Zhai, Y.; Fu, H.; Yang, G.; Gao, C. Serine threonine tyrosine kinase 1 is a potential prognostic marker in colorectal cancer (2015), BMC Cancer, 15, 246.
[Kim 2016] Kim, S.; Ezhilarasan, R.; Phillips, E.; Gallego-Perez, D.; Sparks, A.; Taylor, D.; Ladner, K.; Furuta, T.; Sabit, H.; Chhipa, R.; Cho, J.; Mohyeldin, A.; Beck, S.; Kurozumi, K.; Kuroiwa, T.; Iwata, R.; Asai, A.; Kim, J.; Sulman, E.; Cheng, S.; Lee, L.; Na Serine/threonine kinase MLK4 determines mesenchymal identity in glioma stem cells in an NF-kappaB-dependent manner (2016), Cancer Cell, 29, 201-213.
[Fukasawa 2015a] Fukasawa, T.; Enomoto, A.; Miyagawa, K. Serine-threonine kinase 38 regulates CDC25A stability and the DNA damage-induced G2/M checkpoint (2015), Cell. Signal., 27, 1569-1575.
[Watson 2016] Watson, L.J.; Alexander, K.M.; Mohan, M.L.; Bowman, A.L.; Mangmool, S.; Xiao, K.; Naga Prasad, S.V.; Rockman, H.A. Phosphorylation of Src by phosphoinositide 3-kinase regulates beta-adrenergic receptor-mediated EGFR transactivation (2016), Cell. Signal., 28, 1580-1592.
[Sommer 2013] Sommer, L.; Schaad, M.; Dames, S. NMR- and circular dichroism-monitored lipid binding studies suggest a general role for the FATC domain as membrane anchor of phosphatidylinositol 3-kinase-related kinases (PIKK) (2013), J. Biol. Chem., 288, 20046-20063.
[Mohl 2016a] Mohl, B.; Roy, P. Cellular casein kinase 2 and protein phosphatase 2A modulate replication site assembly of bluetongue virus (2016), J. Biol. Chem., 291, 14566-14574.
[Cerda 2015a] Cerda, O.; Caceres, M.; Park, K.; Leiva-Salcedo, E.; Romero, A.; Varela, D.; Trimmer, J.; Stutzin, A. Casein kinase-mediated phosphorylation of serine 839 is necessary for basolateral localization of the Ca2+-activated non-selective cation channel TRPM4 (2015), Pflugers Arch., 467, 1723-1732.
[Thomas 2013] Thomas, D.; Powell, J.A.; Green, B.D.; Barry, E.F.; Ma, Y.; Woodcock, J.; Fitter, S.; Zannettino, A.C.; Pitson, S.M.; Hughes, T.P.; Lopez, A.F.; Shepherd, P.R.; Wei, A.H.; Ekert, P.G.; Guthridge, M.A. Protein kinase activity of phosphoinositide 3-kinase regulates cytokine-dependent cell survival (2013), PLoS Biol., 11, e1001515.
[Herhaus 2015a] Herhaus, L.; Perez-Oliva, A.; Cozza, G.; Gourlay, R.; Weidlich, S.; Campbell, D.; Pinna, L.; Sapkota, G. Casein kinase 2 (CK2) phosphorylates the deubiquitylase OTUB1 at Ser16 to trigger its nuclear localization (2015), Sci. Signal., 8, ra35.
[An 2013a] An, N.; Lin, Y.; Mahajan, S.; Kellner, J.; Wang, Y.; Li, Z.; Kraft, A.; Kang, Y. Pim1 serine/threonine kinase regulates the number and functions of murine hematopoietic stem cells (2013), Stem Cells, 31, 1202-1212.
[Aramini 2015] Aramini, J.; Vorobiev, S.; Tuberty, L.; Janjua, H.; Campbell, E.; Seetharaman, J.; Su, M.; Huang, Y.; Acton, T.; Xiao, R.; Tong, L.; Montelione, G. The RAS-binding domain of human BRAF protein serine/threonine kinase exhibits allosteric conformational changes upon binding HRAS (2015), Structure, 23, 1382-1393.
[Chai 2015a] Chai, J.; Wang, S.; Han, D.; Dong, W.; Xie, C.; Guo, H. MicroRNA-455 inhibits proliferation and invasion of colorectal cancer by targeting RAF proto-oncogene serine/threonine-protein kinase (2015), Tumor Biol., 36, 1313-1321.
[Fukasawa 2015b] Fukasawa, T.; Enomoto, A.; Miyagawa, K. Serine-threonine kinase 38 regulates CDC25A stability and the DNA damage-induced G2/M checkpoint (2015), Cell. Signal., 27, 1569-1575 .
[Greer 2014b] Greer, Y.; Westlake, C.; Gao, B.; Bharti, K.; Shiba, Y.; Xavier, C.; Pazour, G.; Yang, Y.; Rubin, J. Casein kinase 1delta functions at the centrosome and Golgi to promote ciliogenesis (2014), Mol. Biol. Cell, 25, 1629-1640 .
[Cerda 2015b] Cerda, O.; Caceres, M.; Park, K.; Leiva-Salcedo, E.; Romero, A.; Varela, D.; Trimmer, J.; Stutzin, A. Casein kinase-mediated phosphorylation of serine 839 is necessary for basolateral localization of the Ca2+-activated non-selective cation channel TRPM4 (2015), Pflugers Arch., 467, 1723-1732 .
[Herhaus 2015b] Herhaus, L.; Perez-Oliva, A.; Cozza, G.; Gourlay, R.; Weidlich, S.; Campbell, D.; Pinna, L.; Sapkota, G. Casein kinase 2 (CK2) phosphorylates the deubiquitylase OTUB1 at Ser16 to trigger its nuclear localization (2015), Sci. Signal., 8, ra35.
[Rozpedek 2019] Rozpedek, W.; Pytel, D.; Nowak-Zdunczyk, A.; Lewko, D.; Wojtczak, R.; Diehl, J.; Majsterek, I. Breaking the DNA damage response via serine/threonine kinase inhibitors to improve cancer treatment (2019), Curr. Med. Chem., 26, 1425-1445 .